# The Chloroplast Maltose Exporter (MEX) Family (TC 2.A.84)

Transporter Classification Database family. Class 2: Electrochemical Potential-driven Transporters; subclass 2.A: Porters (uniporters, symporters, antiporters). 3 transport systems.

2.A.84.1.1  The chloroplast MEX1 maltose exporterPlantsMEX1 of Arabidopsis thaliana
  Substrates: maltose
  Protein: MEX1 (Q9LF50) - Maltose excess protein 1, chloroplastic - Arabidopsis thaliana (Mouse-ear cress) - 10 TMS - Plastid / Multi-pass membrane protein
  PMIDs: 10536027, 11130714, 14593172, 14704427, 12766230

2.A.84.1.2  The apple chloroplast maltose exporter, Mex (Reidel et al., 2008).
  Example: MEX of Malus domestica (Q0GR04) [Plants]
  Substrates: maltose
  Protein: Q0GR04 - Maltose transporter - Malus domestica (Apple) - 10 TMS - Membrane / Multi-pass membrane protein
  PMIDs: 18776201

2.A.84.1.3  Hypothetical protein of 370 aas
  Example: Hypothetical protein of Synechococcus sp. PCC 7002 (B1XHU2) [Cyanobacteria]
  Protein: B1XHU2 - Putative uncharacterized protein - Synechococcus sp. (strain ATCC 27264 / PCC 7002 / PR-6) - 10 TMS